One lipid class (a kind of Fatty acyl-carnitines), from SwissLipids.
SMILES: C([C@@H](CC([O-])=O)OC(=O)*)[N+](C)(C)C

Name of this entry: Hydroxy-fatty acyl-carnitines.